# SNARE complex (Vamp7, Stx5, Bet1, Vti1a)

Organism: Rattus norvegicus
Source: CORUM
Purification: coimmunoprecipitation
Reference: PMID 16735505

SNARE (N-ethylmaleimide-sensitive factor attachment protein receptor) complexes are responsible for membrane fusion in the secretory pathway.

Subunits (4):
- Stx5 (syntaxin 5): Syntaxin-5
- Vti1a (vesicle transport through interaction with t-SNAREs 1A): Vesicle transport through interaction with t-SNAREs homolog 1A
- Bet1 (Bet1 golgi vesicular membrane trafficking protein): BET1 homolog
- Vamp7 (vesicle-associated membrane protein 7): Vesicle-associated membrane protein 7 

Synonyms: PCTV-cis-Golgi SNARE-complex
Functions: ER to Golgi vesicle-mediated transport; vesicle fusion; synaptic vesicle transport; synaptic vesicle exocytosis
